Text mining of the figure suggests these Homo sapiens genes: BAD, PTEN, BAX, EIF2A
Text mining of the figure suggests these Mus musculus genes: Fasl, Bad, Pten, Bax, Eif2a

Caption: Schematic diagram of tumor apoptosis induced by TP. TNF-α receptor mediated exogenous signaling pathways, mitochondrial and endoplasmic reticulum (Er) stress mediated endogenous signaling pathways. Exogenous signaling pathways: (1) TNF-α—induced apoptosis was enhanced by inhibition of NF-κB. (2) Both TNF-α and FasL simultaneously activated caspase-8/3 signaling pathway and induce apoptosis. Endogenous signaling pathways: (1) By enhancing Bax/Bad and inhibiting the expression of Bcl-2, it further promotes the release of cytochrome C (Cyt C) and mediates apoptosis after activating the Caspase pathway. (2) By disrupting the mitochondrial membrane potential, the release of Cyt C causes oxidative stress on its surface to mediate apoptosis. (3) Er stress induces Er ROS generation, leading to mitochondrial dysfunction and enhanced mitochondrial ROS production
Paper: Delivery of triptolide: a combination of traditional Chinese medicine and nanomedicine. Rui Sun, et al. J Nanobiotechnology. 2022;20:194. PMC9020428, F2
Pathway figure: Delivery of triptolide: a combination of traditional Chinese medicine and nanomedicine
